Protein: Ifngr2 (interferon gamma receptor 2)
Species: Mus musculus
Database: PhosphoSitePlus regulatory sites
Protein type: Membrane protein, integral
UniProt: Q63953

Modified sites with a known effect (1):
- Y289 phosphorylation: IPEQIEEyLKDPDQF | function: activity, induced; molecular association, regulation; intracellular localization | protein binding: EFHD2 (induced) | note: functional IFNGR2 formation, IFNG innate response | PMID 30318148
